MNXR200804: NAD-dependent lipoamidase

Reaction: N(6)-[(R)-lipoyl]-L-lysyl-[protein] (MNXM1090136) + NAD(+) (MNXM8) + H2O (WATER) = L-lysyl-[protein] (MNXM1091310) + 2''-O-lipoyl-ADP-D-ribose (MNXM1376751) + nicotinamide (MNXM216)
Not balanced or not checked.
EC numbers: 2.3.1.313 (NAD-dependent lipoamidase)

The same reaction in each source database:
- Rhea 63640: N(6)-[(R)-lipoyl]-L-lysyl-[protein] + NAD(+) + H2O = 2''-O-lipoyl-ADP-D-ribose + nicotinamide + L-lysyl-[protein]
